MNXR136046: Fatty acid oxidation

Reaction: 8 NADH (MNXM10) + 9 acetyl-CoA (MNXM1104266) + 2 NADP(+) (MNXM5) + 8 H2O2 (MNXM732620) = 8 CoA (MNXM727276) + 8 O2 (MNXM735438) + 2 NADPH (MNXM738702) + 8 NAD(+) (MNXM8) + Octadecynoyl-CoA (MNXM90369) + 8 H2O (WATER)
Not balanced or not checked.

The same reaction in each source database:
- ModelSEED rxn09466 (Fatty acid oxidation; FAO182p_even/even; Fatty acid oxidation (double bonds on even num. carbon)): 8 H2O + 8 NAD + 2 NADPH + 8 O2 + 8 CoA + Octadecynoyl-CoA = 8 NADH + 2 NADP + 9 Acetyl-CoA + 8 H2O2 + 7 H+
